Of cilia, titin, and neurosteroids
Of cilia, titin, and neurosteroids. Elizabeth M. Adler. J Gen Physiol. 2014 Feb;143(2):137-138. PMC4001767, F3

Proposed mechanism whereby THC increases pregnenolone synthesis from cholesterol through a rapid pathway involving an increase in P450scc that depends on Erk1/2MAPK phosphorylation, and slower pathways involving an increase in P450scc independent of Erk1/2MAPK phosphorylation, and phosphorylation of hormone-sensitive lipase (HSL). (From . Science, 343:94–98. Reprinted with permission from AAAS.)
